Ligand: CSHL1
Organism: Homo sapiens
Protein name: Chorionic somatomammotropin hormone-like 1

Receptors in cell-cell communication lists:
1. PRLR (Prolactin receptor): listed by CellPhoneDB (via LIANA), Guide to Pharmacology (via LIANA), LIANA consensus, LRdb, NicheNet v1, NicheNet v2, OmniPath ligrecextra, Pavlicev 2017, Ramilowski 2015, iTALK; literature supported; stimulation
2. GHR (Growth hormone receptor): listed by CellTalkDB, LIANA consensus, LRdb, NicheNet v1, NicheNet v2, OmniPath ligrecextra, Pavlicev 2017, Ramilowski 2015, iTALK; putative; PMID 32196115